Caption: Class I BRAF mutants can signal as monomers, independent of RAS activation. They lead to high ERK activation, which causes negative feedback inhibition of upstream signaling. RAS-GTP levels are therefore low in tumors with class I BRAF mutants. Class II BRAF mutants signal as RAS independent, mutant-mutant BRAF dimers. They strongly activate ERK, causing negative feedback inhibition of upstream signaling and low levels of RAS-GTP. Class III BRAF mutants exhibit enhanced binding to RAS and CRAF to signal as mutant BRAF-wild-type CRAF dimers. They amplify the signaling downstream of RAS and thus require upstream activation to increase ERK signaling, either through genomic alterations (RAS mutations or NF1 loss, as shown on the left) or receptor tyrosine kinase (RTK) signaling (as shown on the right). Tumors with these mutations therefore exhibit high RAS-GTP levels.
Paper: Targeting alterations in the RAF-MEK pathway. Rona Yaeger, et al. Cancer Discov. ;9(3):329-341. PMC6397699, Figure 2:
Pathway figure: Targeting alterations in the RAF-MEK pathway
